Enigmatic Roles of Complement Anaphylatoxin Signaling in Health and Disease
Enigmatic Roles of Complement Anaphylatoxin Signaling in Health and Disease. Anthony Shadid, et al. Immune Netw. 2025 Aug;25(4). PMC12411103, F3

GTP, guanosine triphosphate; GDP, guanosine diphosphate; PLC, phospholipases C; PDK1, 3-phosphoinositide-dependent kinase 1
